Organism: Homo sapiens (Human)

Sub-pathway: (R)-adrenaline from (R)-noradrenaline
Step 1 of 1: Phenylethanolamine N-methyltransferase, gene PNMT, UniProt P11086, EC 2.1.1.28
  phenylethanolamine + S-adenosyl-L-methionine => N-methylphenylethanolamine + S-adenosyl-L-homocysteine + H(+) [RHEA:12176] PMID:16363801, PMID:8812853
  (R)-noradrenaline + S-adenosyl-L-methionine => (R)-adrenaline + S-adenosyl-L-homocysteine + H(+) [RHEA:25269] PMID:20496117
  (R)-normetanephrine + S-adenosyl-L-methionine => (R)-metanephrine + S-adenosyl-L-homocysteine + H(+) [RHEA:70683]
  (R)-octopamine + S-adenosyl-L-methionine => (R)-synephrine + S-adenosyl-L-homocysteine + H(+) [RHEA:70519] PMID:16277617, PMID:16363801
  Regulation: Inhibited by methyl methanethiosulfonate, phenylglyoxal, tetranitromethane and diethyl pyrocarbonate (PubMed:8812853). Inhibited by 4-oxo-1,4-dihydro-quinoline-3,7-dicarboxylic acid, 4-(benzo[d][1,3]dioxol-5-ylamino)-4-oxobutanoic acid and 1,4-diaminonaphthalene-2,6-disulfonic acid (PubMed:20496117).
  Evidence for the pathway: experimental (PMID:20496117)

Pathway: (R)-adrenaline biosynthesis (catecholamine biosynthesis) in Homo sapiens (Human).
